fluorodifen
Eisenia fetida, Comparative Toxicogenomics Database, MeSH C010457

Effects on cell and tissue processes:
- fluorodifen affects glutathione transferase activity (PMID 18380233)
